Opportunities for characterizing exposure effects on exosome biology and the pharmacology of exosome-mediated drug delivery using in vitro studies
In vitro Models of Exosome Biology and Toxicology: New Frontiers in Biomedical Research. Emma C. Bowers, et al. Toxicol In Vitro. ;64:104462-104462. PMC6814514, F3

In vitro models can be used to investigate how chemical exposures influence various facets of exosome biology, and the cellular pharmacology of exosome-based therapeutics. Cells exposed to chemicals (including pharmacological drugs) can undergo many physiological changes. Exposure-mediated changes in gene expression can modify nucleic acids and proteins available for exosome export. Chemical exposure can also alter various aspects of the endocytic pathway, such as the type of exosome biogenesis (ESCRT dependent versus independent), the selection of cargo, the fate of MVBs, and the rate of exosome secretion. The extent of these alterations may exhibit dose-dependence. Once released, exosomes from exposed cells can interact with a variety of cell and tissue types, but fusion or uptake may be dictated by certain factors (e.g. surface proteins). Exposure-associated exosomes may elicit cell-type specific changes in recipient cells. The biochemical factors that determine the interactions between exposure-associated exosomes and recipient cells may determine the distribution of exposure-mediated effects. These principles also likely apply to exosome-mediated drug delivery. In vitro models can be used to determine how exosome-bound drugs may have different pharmacological profiles from their free-forms.

Text mining of the figure suggests these Homo sapiens genes: PES1, SGCG, FATE1
